Organism: Dechloromonas aromatica (strain RCB)

Sub-pathway: D-glyceraldehyde 3-phosphate and glycerone phosphate from D-glucose
Step 2 of 4: Glucose-6-phosphate isomerase, gene pgi (Daro_0581), UniProt Q47IJ3, EC 5.3.1.9
  alpha-D-glucose 6-phosphate = beta-D-fructose 6-phosphate [RHEA:11816]
  Location: Cytoplasm
  Function: Catalyzes the reversible isomerization of glucose-6-phosphate to fructose-6-phosphate.
  Evidence for the pathway: by sequence model

Sub-pathway: D-glyceraldehyde 3-phosphate from glycerone phosphate
Step 1 of 1: Triosephosphate isomerase, gene tpiA (Daro_0947), UniProt Q47HH8, EC 5.3.1.1
  D-glyceraldehyde 3-phosphate = dihydroxyacetone phosphate [RHEA:18585]
  Location: Cytoplasm
  Function: Involved in the gluconeogenesis. Catalyzes stereospecifically the conversion of dihydroxyacetone phosphate (DHAP) to D-glyceraldehyde-3-phosphate (G3P).
  Evidence for the pathway: by sequence model

Sub-pathway: pyruvate from D-glyceraldehyde 3-phosphate
Step 2 of 5: Phosphoglycerate kinase, gene pgk (Daro_3594), UniProt Q47A08, EC 2.7.2.3
  (2R)-3-phosphoglycerate + ATP = (2R)-3-phospho-glyceroyl phosphate + ADP [RHEA:14801]
  Location: Cytoplasm
  Evidence for the pathway: by sequence model
Step 4 of 5: Enolase, gene eno (Daro_2364), UniProt Q47DI1, EC 4.2.1.11
  (2R)-2-phosphoglycerate = phosphoenolpyruvate + H2O [RHEA:10164]
  Cofactors: Mg(2+)
  Location: Cytoplasm. Secreted. Cell surface
  Function: Catalyzes the reversible conversion of 2-phosphoglycerate (2-PG) into phosphoenolpyruvate (PEP). It is essential for the degradation of carbohydrates via glycolysis.
  Evidence for the pathway: by sequence model

Pathway: glycolysis (carbohydrate degradation) in Dechloromonas aromatica (strain RCB).
